Organism: Homo sapiens

Subunits:
Structural maintenance of chromosomes protein 1A (SMC1A, UniProt Q14683). Involved in chromosome cohesion during cell cycle and in DNA repair. Central component of cohesin complex. The cohesin complex is required for the cohesion of sister chromatids after DNA replication. The cohesin complex apparently forms a large proteinaceous ring within which sister chromatids can be trapped. At anaphase, the complex is cleaved and dissociates from chromatin, allowing sister chromatids to segregate. The cohesin complex may also play a role in spindle pole assembly during mitosis. Involved in DNA repair via its interaction with BRCA1 and its related phosphorylation by ATM, or via its phosphorylation by ATR. Works as a downstream effector both in the ATM/NBS1 branch and in the ATR/MSH2 branch of S-phase checkpoint.
Structural maintenance of chromosomes protein 3 (SMC3, UniProt Q9UQE7). Central component of cohesin, a complex required for chromosome cohesion during the cell cycle. The cohesin complex may form a large proteinaceous ring within which sister chromatids can be trapped. At anaphase, the complex is cleaved and dissociates from chromatin, allowing sister chromatids to segregate. Cohesion is coupled to DNA replication and is involved in DNA repair. The cohesin complex plays also an important role in spindle pole assembly during mitosis and in chromosomes movement.

Enzyme or complex: SMC1-SMC3 complex